Pathway figure: MAPK/MSK1/Histone H3 pathway on target gene transcription
Paper: Epigenetic regulation of transcription factor promoter regions by low-dose genistein through mitogen-activated protein kinase and mitogen-and-stress activated kinase 1 nongenomic signaling. Linda Yu, et al. Cell Commun Signal. 2016;14(1):18. PMC5007815, F7
Text mining of the figure suggests these Homo sapiens genes: GRB2, EGR1, ELK1, ID1
Text mining of the figure suggests these Mus musculus genes: ras, Grb2, H3, Egr1, Elk1, Id1

Caption: Schematic illustration of MAPK/MSK1/Histone H3 pathway on target gene transcription. The MAPK/MSK1/Histone3 pathway induced by genistein via nongenomic transient interactions of ERα with receptor tyrosine kinases (IGF-IR) and activation of MAPKp44/42/ERK1/2 [], with recruitment and phosphorylation of MSK1 and activation of Histone H3 leading to enrichment of promoter regions of transcription factors EGR1, Elk1, ID-1 and cMyb and the genes transcription in human uterine leiomyoma (ht-UtLM) cells
